CLK4 (Homo sapiens): relations recorded in PhosphoSitePlus

CLK4 controls phosphorylation of ABL1 [PMID 15696159, 16888623, 18794806, 19643477, 19804365, 23186163 and 1 more]; MITF [PMID 24719451, 35092699]; NR5A1 [PMID 14596681, 15523052, 17901130, 19995909, 35592512].